Organism: Homo sapiens

Regulation collected from pathway and interaction resources:
1. STAT5A (Signal transducer and activator of transcription 5A) induces transcription of [this gene product] [TFactS; PMID 16293640]
2. STAT5B (Signal transducer and activator of transcription 5B) induces transcription of [this gene product] [TFactS; PMID 16293640]
3. Binding partners, no direction known: CDK19 [HINT, SPIKE; PMID 32707033, 33961781, 17145710]; GOLM1 [HPRD, SPIKE; PMID 16169070]; MED10 [HINT, SPIKE; PMID 12584197, 14576168, 14638676, 15175163, 24882805, 33961781, 35271311, 17145710]; MED11 [HINT, HPRD, IntAct, SPIKE; PMID 12584197, 33707221, 33902107, 33958484, 33961781, 35271311, 36201575, 17145710]; MED14 [HINT, SPIKE; PMID 33961781, 35271311, 17145710]; MED17 [HINT, HPRD, IntAct, SPIKE; PMID 12584197, 24882805, 33707221, 33902107, 33958484, 33961781, 35271311, 36201575, 17145710]; MED18 [HINT, IntAct; PMID 24882805, 33707221, 33902107, 33958484, 33961781, 35271311, 36201575]; MED19 [HINT, SPIKE; PMID 14576168, 14638676, 15175163, 33961781, 35271311, 17145710]; MED26 [HINT, SPIKE; PMID 15175163, 33961781, 17145710]; MED27 [HINT, HPRD, IntAct, SPIKE; PMID 12584197, 24882805, 33707221, 33902107, 33958484, 33961781, 35271311, 36201575, 17145710]; MED28 [HINT, IntAct; PMID 24882805, 33707221, 33902107, 33958484, 33961781, 35271311, 36201575]; MED29 [HINT, IntAct, SPIKE; PMID 14638676, 15175163, 24882805, 33961781, 35271311, 17145710]; MED30 [HINT, HPRD; PMID 12584197, 33707221, 33902107, 33958484, 33961781, 35271311, 36201575]; MED8 [HINT, HPRD; PMID 33707221, 33902107, 33958484, 33961781, 35271311, 36201575, 12584197]; MED9 [HINT, HPRD, SPIKE; PMID 14638676, 15175163, 33961781, 35271311, 17145710]

Intercellular roles and location: intracellular

Target: MED22
Identifier: Q15528
Protein name: Mediator of RNA polymerase II transcription subunit 22